A human disease entry

[Genes]
(EJA1) EFHC1 (EF-hand domain containing 1)
(EJA2) CLCN2 (chloride voltage-gated channel 2)

The disease described above: Juvenile absence epilepsy
KEGG disease H02216
Category: Nervous system disease

Juvenile absence epilepsy (JAE/EJA) is classified among the age-related idiopathic generalized epilepsies in adolescence. JAE is characterized by typical absence seizures, and a long-life prevalence of generalized tonic-clonic seizure. The sporadic myoclonic jerks may be observed. The seizure onset is typically between 9 and 13 years of age.

[Parent group]
Idiopathic generalized epilepsies

[Classification]
Human diseases in ICD-11 classification > 08 Diseases of the nervous system > Epilepsy or seizures > 8A61  Genetic or presumed genetic syndromes primarily expressed as epilepsy

[Cross-references]
ICD-11: 8A61.31
MeSH: D004832
OMIM: 607631 607628

[References]
Stogmann E et al. Idiopathic generalized epilepsy phenotypes associated with different EFHC1 mutations. Neurology 67:2029-31 (2006) doi:10.1212/01.wnl.0000250254.67042.1b
Danhofer P et al. Long-term seizure outcome in patients with juvenile absence epilepsy; a retrospective study in a tertiary referral center. Seizure 23:443-7 (2014) doi:10.1016/j.seizure.2014.03.002
